A mathematical model

Compartments: blood (size 1)

Species
- Inosine: symbol ins_e; initial 1
- L-Glutamine: symbol gln__L_e; initial 1
- Lnlc c: symbol lnlc_e; initial 1
- Thiamin: symbol thm_e; initial 1
- Nicotinamide: symbol ncam_e; initial 1
- Nicotinate: symbol nac_e; initial 1
- Urea: symbol urea_e; initial 1
- Bicarbonate: symbol hco3_e; initial 1
- Fumarate: symbol fum_e; initial 1
- Pyridoxine: symbol pydxn_e; initial 1
- 4pyrdx c: symbol M_4pyrdx_e; initial 1
- Normete  L c: symbol normete__L_e; initial 1
- Bilglcur c: symbol bilglcur_e; initial 1
- Glycerol: symbol glyc_e; initial 1
- H2O: symbol h2o_e; initial 1
- H+: symbol h_e; initial 1
- L-Lactate: symbol lac__L_e; initial 1
- Spermine C10H30N4: symbol sprm_e; initial 1
- 3moxtyr c: symbol M_3moxtyr_e; initial 1
- Nrpphr c: symbol nrpphr_e; initial 1
- N-Acetylneuraminate: symbol acnam_e; initial 1
- Thiamin monophosphate: symbol thmmp_e; initial 1
- CO2: symbol co2_e; initial 1
- D-Lactate: symbol lac__D_e; initial 1
- L-Malate: symbol mal__L_e; initial 1
- Octadecenoate (n-C18:1): symbol ocdcea_e; initial 1
- Potassium: symbol k_e; initial 1
- Sodium: symbol na1_e; initial 1
- Dhdascb c: symbol dhdascb_e; initial 1
- Chloride: symbol cl_e; initial 1
- L-Arginine: symbol arg__L_e; initial 1
- Ammonium: symbol nh4_e; initial 1
- Adrnl c: symbol adrnl_e; initial 1
- L-Alanine: symbol ala__L_e; initial 1
- Putrescine: symbol ptrc_e; initial 1
- D-Galactose: symbol gal_e; initial 1
- L-Ascorbate: symbol ascb__L_e; initial 1
- Hydrogen peroxide: symbol h2o2_e; initial 1
- Mepi c: symbol mepi_e; initial 1
- Acetaldehyde: symbol acald_e; initial 1
- LeuktrB4 c: symbol leuktrB4_e; initial 1
- Adenosine: symbol adn_e; initial 1
- Phosphate: symbol pi_e; initial 1
- Orotate: symbol orot_e; initial 1
- 5-Amino-4-oxopentanoate: symbol M_5aop_e; initial 1
- L-Phenylalanine: symbol phe__L_e; initial 1
- Ethanolamine: symbol etha_e; initial 1
- Carbon monoxide: symbol co_e; initial 1
- Dopamine: symbol dopa_e; initial 1
- D-Mannose: symbol man_e; initial 1
- D-Glucosamine: symbol gam_e; initial 1
- Pyridoxal: symbol pydx_e; initial 1
- Acetate: symbol ac_e; initial 1
- Hypoxanthine: symbol hxan_e; initial 1
- D-Glucose: symbol glc__D_e; initial 1
- Uridine: symbol uri_e; initial 1
- Adenine: symbol ade_e; initial 1
- CAMP: symbol camp_e; initial 1
- L-Homocysteine: symbol hcys__L_e; initial 1
- O2: symbol o2_e; initial 1
- Hexadecanoate (n-C16:0): symbol hdca_e; initial 1
- Pyridoxamine: symbol pydam_e; initial 1
- 3',5'-Cyclic GMP: symbol M_35cgmp_e; initial 1
- L-Methionine: symbol met__L_e; initial 1
- Glycine: symbol gly_e; initial 1
- L-Cysteine: symbol cys__L_e; initial 1
- Choline: symbol chol_e; initial 1
- Calcium: symbol ca2_e; initial 1
- 5 L Glutamyl L alanine C8H13N2O5: symbol gluala_e; initial 1
- Riboflavin: symbol ribflv_e; initial 1
- D-Fructose: symbol fru_e; initial 1
- Spermidine: symbol spmd_e; initial 1
- Fe2+: symbol fe2_e; initial 1
- LeuktrA4 c: symbol leuktrA4_e; initial 1
- Pyruvate: symbol pyr_e; initial 1
- Oxidized glutathione: symbol gthox_e; initial 1

Reactions
1. update_ins_e: Inosine => (nothing)
   rate = -EX_ins_e
2. update_gln__L_e: L-Glutamine => (nothing)
   rate = -EX_gln__L_e
3. update_lnlc_e: Lnlc c => (nothing)
   rate = -EX_lnlc_e
4. update_thm_e: Thiamin => (nothing)
   rate = -EX_thm_e
5. update_ncam_e: Nicotinamide => (nothing)
   rate = -EX_ncam_e
6. update_nac_e: Nicotinate => (nothing)
   rate = -EX_nac_e
7. update_urea_e: Urea => (nothing)
   rate = -EX_urea_e
8. update_hco3_e: Bicarbonate => (nothing)
   rate = -EX_hco3_e
9. update_fum_e: Fumarate => (nothing)
   rate = -EX_fum_e
10. update_pydxn_e: Pyridoxine => (nothing)
   rate = -EX_pydxn_e
11. update_M_4pyrdx_e: 4pyrdx c => (nothing)
   rate = -EX_M_4pyrdx_e
12. update_normete__L_e: Normete  L c => (nothing)
   rate = -EX_normete__L_e
13. update_bilglcur_e: Bilglcur c => (nothing)
   rate = -EX_bilglcur_e
14. update_glyc_e: Glycerol => (nothing)
   rate = -EX_glyc_e
15. update_h2o_e: H2O => (nothing)
   rate = -EX_h2o_e
16. update_h_e: H+ => (nothing)
   rate = -EX_h_e
17. update_lac__L_e: L-Lactate => (nothing)
   rate = -EX_lac__L_e
18. update_sprm_e: Spermine C10H30N4 => (nothing)
   rate = -EX_sprm_e
19. update_M_3moxtyr_e: 3moxtyr c => (nothing)
   rate = -EX_M_3moxtyr_e
20. update_nrpphr_e: Nrpphr c => (nothing)
   rate = -EX_nrpphr_e
21. update_acnam_e: N-Acetylneuraminate => (nothing)
   rate = -EX_acnam_e
22. update_thmmp_e: Thiamin monophosphate => (nothing)
   rate = -EX_thmmp_e
23. update_co2_e: CO2 => (nothing)
   rate = -EX_co2_e
24. update_lac__D_e: D-Lactate => (nothing)
   rate = -EX_lac__D_e
25. update_mal__L_e: L-Malate => (nothing)
   rate = -EX_mal__L_e
26. update_ocdcea_e: Octadecenoate (n-C18:1) => (nothing)
   rate = -EX_ocdcea_e
27. update_k_e: Potassium => (nothing)
   rate = -EX_k_e
28. update_na1_e: Sodium => (nothing)
   rate = -EX_na1_e
29. update_dhdascb_e: Dhdascb c => (nothing)
   rate = -EX_dhdascb_e
30. update_cl_e: Chloride => (nothing)
   rate = -EX_cl_e
31. update_arg__L_e: L-Arginine => (nothing)
   rate = -EX_arg__L_e
32. update_nh4_e: Ammonium => (nothing)
   rate = -EX_nh4_e
33. update_adrnl_e: Adrnl c => (nothing)
   rate = -EX_adrnl_e
34. update_ala__L_e: L-Alanine => (nothing)
   rate = -EX_ala__L_e
35. update_ptrc_e: Putrescine => (nothing)
   rate = -EX_ptrc_e
36. update_gal_e: D-Galactose => (nothing)
   rate = -EX_gal_e
37. update_ascb__L_e: L-Ascorbate => (nothing)
   rate = -EX_ascb__L_e
38. update_h2o2_e: Hydrogen peroxide => (nothing)
   rate = -EX_h2o2_e
39. update_mepi_e: Mepi c => (nothing)
   rate = -EX_mepi_e
40. update_acald_e: Acetaldehyde => (nothing)
   rate = -EX_acald_e
41. update_leuktrB4_e: LeuktrB4 c => (nothing)
   rate = -EX_leuktrB4_e
42. update_adn_e: Adenosine => (nothing)
   rate = -EX_adn_e
43. update_pi_e: Phosphate => (nothing)
   rate = -EX_pi_e
44. update_orot_e: Orotate => (nothing)
   rate = -EX_orot_e
45. update_M_5aop_e: 5-Amino-4-oxopentanoate => (nothing)
   rate = -EX_M_5aop_e
46. update_phe__L_e: L-Phenylalanine => (nothing)
   rate = -EX_phe__L_e
47. update_etha_e: Ethanolamine => (nothing)
   rate = -EX_etha_e
48. update_co_e: Carbon monoxide => (nothing)
   rate = -EX_co_e
49. update_dopa_e: Dopamine => (nothing)
   rate = -EX_dopa_e
50. update_man_e: D-Mannose => (nothing)
   rate = -EX_man_e
51. update_gam_e: D-Glucosamine => (nothing)
   rate = -EX_gam_e
52. update_pydx_e: Pyridoxal => (nothing)
   rate = -EX_pydx_e
53. update_ac_e: Acetate => (nothing)
   rate = -EX_ac_e
54. update_hxan_e: Hypoxanthine => (nothing)
   rate = -EX_hxan_e
55. update_glc__D_e: D-Glucose => (nothing)
   rate = -EX_glc__D_e
56. update_uri_e: Uridine => (nothing)
   rate = -EX_uri_e
57. update_ade_e: Adenine => (nothing)
   rate = -EX_ade_e
58. update_camp_e: CAMP => (nothing)
   rate = -EX_camp_e
59. update_hcys__L_e: L-Homocysteine => (nothing)
   rate = -EX_hcys__L_e
60. update_o2_e: O2 => (nothing)
   rate = -EX_o2_e
61. update_hdca_e: Hexadecanoate (n-C16:0) => (nothing)
   rate = -EX_hdca_e
62. update_pydam_e: Pyridoxamine => (nothing)
   rate = -EX_pydam_e
63. update_M_35cgmp_e: 3',5'-Cyclic GMP => (nothing)
   rate = -EX_M_35cgmp_e
64. update_met__L_e: L-Methionine => (nothing)
   rate = -EX_met__L_e
65. update_gly_e: Glycine => (nothing)
   rate = -EX_gly_e
66. update_cys__L_e: L-Cysteine => (nothing)
   rate = -EX_cys__L_e
67. update_chol_e: Choline => (nothing)
   rate = -EX_chol_e
68. update_ca2_e: Calcium => (nothing)
   rate = -EX_ca2_e
69. update_gluala_e: 5 L Glutamyl L alanine C8H13N2O5 => (nothing)
   rate = -EX_gluala_e
70. update_ribflv_e: Riboflavin => (nothing)
   rate = -EX_ribflv_e
71. update_fru_e: D-Fructose => (nothing)
   rate = -EX_fru_e
72. update_spmd_e: Spermidine => (nothing)
   rate = -EX_spmd_e
73. update_fe2_e: Fe2+ => (nothing)
   rate = -EX_fe2_e
74. update_leuktrA4_e: LeuktrA4 c => (nothing)
   rate = -EX_leuktrA4_e
75. update_pyr_e: Pyruvate => (nothing)
   rate = -EX_pyr_e
76. update_gthox_e: Oxidized glutathione => (nothing)
   rate = -EX_gthox_e

Parameters
EX_ins_e = 1 10^-3 mole 3600*second^-1; EX_gln__L_e = 1 10^-3 mole 3600*second^-1; EX_lnlc_e = 1 10^-3 mole 3600*second^-1; EX_thm_e = 1 10^-3 mole 3600*second^-1; EX_ncam_e = 1 10^-3 mole 3600*second^-1; EX_nac_e = 1 10^-3 mole 3600*second^-1; EX_urea_e = 1 10^-3 mole 3600*second^-1; EX_hco3_e = 1 10^-3 mole 3600*second^-1; EX_fum_e = 1 10^-3 mole 3600*second^-1; EX_pydxn_e = 1 10^-3 mole 3600*second^-1; EX_M_4pyrdx_e = 1 10^-3 mole 3600*second^-1; EX_normete__L_e = 1 10^-3 mole 3600*second^-1
EX_bilglcur_e = 1 10^-3 mole 3600*second^-1; EX_glyc_e = 1 10^-3 mole 3600*second^-1; EX_h2o_e = 1 10^-3 mole 3600*second^-1; EX_h_e = 1 10^-3 mole 3600*second^-1; EX_lac__L_e = 1 10^-3 mole 3600*second^-1; EX_sprm_e = 1 10^-3 mole 3600*second^-1; EX_M_3moxtyr_e = 1 10^-3 mole 3600*second^-1; EX_nrpphr_e = 1 10^-3 mole 3600*second^-1; EX_acnam_e = 1 10^-3 mole 3600*second^-1; EX_thmmp_e = 1 10^-3 mole 3600*second^-1; EX_co2_e = 1 10^-3 mole 3600*second^-1; EX_lac__D_e = 1 10^-3 mole 3600*second^-1
EX_mal__L_e = 1 10^-3 mole 3600*second^-1; EX_ocdcea_e = 1 10^-3 mole 3600*second^-1; EX_k_e = 1 10^-3 mole 3600*second^-1; EX_na1_e = 1 10^-3 mole 3600*second^-1; EX_dhdascb_e = 1 10^-3 mole 3600*second^-1; EX_cl_e = 1 10^-3 mole 3600*second^-1; EX_arg__L_e = 1 10^-3 mole 3600*second^-1; EX_nh4_e = 1 10^-3 mole 3600*second^-1; EX_adrnl_e = 1 10^-3 mole 3600*second^-1; EX_ala__L_e = 1 10^-3 mole 3600*second^-1; EX_ptrc_e = 1 10^-3 mole 3600*second^-1; EX_gal_e = 1 10^-3 mole 3600*second^-1
EX_ascb__L_e = 1 10^-3 mole 3600*second^-1; EX_h2o2_e = 1 10^-3 mole 3600*second^-1; EX_mepi_e = 1 10^-3 mole 3600*second^-1; EX_acald_e = 1 10^-3 mole 3600*second^-1; EX_leuktrB4_e = 1 10^-3 mole 3600*second^-1; EX_adn_e = 1 10^-3 mole 3600*second^-1; EX_pi_e = 1 10^-3 mole 3600*second^-1; EX_orot_e = 1 10^-3 mole 3600*second^-1; EX_M_5aop_e = 1 10^-3 mole 3600*second^-1; EX_phe__L_e = 1 10^-3 mole 3600*second^-1; EX_etha_e = 1 10^-3 mole 3600*second^-1; EX_co_e = 1 10^-3 mole 3600*second^-1
EX_dopa_e = 1 10^-3 mole 3600*second^-1; EX_man_e = 1 10^-3 mole 3600*second^-1; EX_gam_e = 1 10^-3 mole 3600*second^-1; EX_pydx_e = 1 10^-3 mole 3600*second^-1; EX_ac_e = 1 10^-3 mole 3600*second^-1; EX_hxan_e = 1 10^-3 mole 3600*second^-1; EX_glc__D_e = 1 10^-3 mole 3600*second^-1; EX_uri_e = 1 10^-3 mole 3600*second^-1; EX_ade_e = 1 10^-3 mole 3600*second^-1; EX_camp_e = 1 10^-3 mole 3600*second^-1; EX_hcys__L_e = 1 10^-3 mole 3600*second^-1; EX_o2_e = 1 10^-3 mole 3600*second^-1
EX_hdca_e = 1 10^-3 mole 3600*second^-1; EX_pydam_e = 1 10^-3 mole 3600*second^-1; EX_M_35cgmp_e = 1 10^-3 mole 3600*second^-1; EX_met__L_e = 1 10^-3 mole 3600*second^-1; EX_gly_e = 1 10^-3 mole 3600*second^-1; EX_cys__L_e = 1 10^-3 mole 3600*second^-1; EX_chol_e = 1 10^-3 mole 3600*second^-1; EX_ca2_e = 1 10^-3 mole 3600*second^-1; EX_gluala_e = 1 10^-3 mole 3600*second^-1; EX_ribflv_e = 1 10^-3 mole 3600*second^-1; EX_fru_e = 1 10^-3 mole 3600*second^-1; EX_spmd_e = 1 10^-3 mole 3600*second^-1
EX_fe2_e = 1 10^-3 mole 3600*second^-1; EX_leuktrA4_e = 1 10^-3 mole 3600*second^-1; EX_pyr_e = 1 10^-3 mole 3600*second^-1; EX_gthox_e = 1 10^-3 mole 3600*second^-1

This is rbc (UPDATE) (SBML model, repository matthiaskoenig/sbmlutils).



E.coli core DFBA model
Model version: 1
UPDATE submodel
Submodel for dynamically updating the metabolite count. This updates the ode model based on the FBA fluxes.
Description
This is a metabolism model of Homo sapiens in SBML format.
The content of this model has been carefully created in a manual research effort. This file has been exported from the software COBRApy and further processed with the JSBML-based ModelPolisher application.
Copyright © 2016 The Regents of the University of California.
Redistribution and use of any part of this model from BiGG Models knowledge-base, with or without modification, are permitted provided that the following conditions are met:
Redistributions of this SBML file must retain the above copyright notice, this list of conditions and the following disclaimer.
Redistributions in a different form must reproduce the above copyright notice, this list of conditions and the following disclaimer in the documentation and/or other materials provided with the distribution.
For specific licensing terms about this particular model and regulations of commercial use, see this model in BiGG Models knowledge-base.
References When using content from BiGG Models knowledge-base in your research works, please cite
King ZA, Lu JS, Dräger A, Miller PC, Federowicz S, Lerman JA, Ebrahim A, Palsson BO, and Lewis NE. (2015). BiGG Models: A platform for integrating, standardizing, and sharing genome-scale models. Nucl Acids Res. doi:10.1093/nar/gkv1049